F8A2 (Homo sapiens): relations recorded in Comparative Toxicogenomics Database

F8A2 is affected by (+)-catechin [PMID 24763279]; chromium(6+) [PMID 30690063]; ozone [PMID 35430440]; valproic acid [PMID 29154799].